Organism: Homo sapiens
EC: 1.1.1.300

Function:
Exhibits an oxidoreductive catalytic activity towards retinoids. Most efficient as an NADPH-dependent retinal reductase. Displays high activity towards 9-cis and all-trans-retinol. Also involved in the metabolism of short-chain aldehydes. No steroid dehydrogenase activity detected.

Reactions catalysed:
11-cis-Retinaldehyde + NADP => 11-cis-Retinol + NADPH
Vitamin A + NADP => Retinal + NADPH
9-cis-Retinol + NADP => 9-cis-Retinal + NADPH
9-cis-Retinol + NADP <=> 9-cis-Retinal + NADPH

Enzyme or complex: Retinol dehydrogenase 11 (RDH11, UniProt Q8TC12)